Organism: Saccharolobus islandicus (strain M.16.4 / Kamchatka #3) (Sulfolobus islandicus)

Sub-pathway: 5-aminolevulinate from L-glutamyl-tRNA(Glu)
Step 1 of 2: Glutamyl-tRNA reductase, gene hemA (M164_1963), UniProt C4KJ02, EC 1.2.1.70
  (S)-4-amino-5-oxopentanoate + tRNA(Glu) + NADP(+) = L-glutamyl-tRNA(Glu) + NADPH + H(+) [RHEA:12344]
  Function: Catalyzes the NADPH-dependent reduction of glutamyl-tRNA(Glu) to glutamate 1-semialdehyde (GSA).
  Evidence for the pathway: by sequence model
Step 2 of 2: Glutamate-1-semialdehyde 2,1-aminomutase, gene hemL (M164_1961), UniProt C4KJ00, EC 5.4.3.8
  (S)-4-amino-5-oxopentanoate = 5-aminolevulinate [RHEA:14265]
  Cofactors: pyridoxal 5'-phosphate
  Location: Cytoplasm
  Evidence for the pathway: by sequence model

Sub-pathway: coproporphyrinogen-III from 5-aminolevulinate
Step 2 of 4: Probable porphobilinogen deaminase, gene hemC (M164_1960), UniProt C4KIZ9, EC 2.5.1.61
  4 porphobilinogen + H2O = hydroxymethylbilane + 4 NH4(+) [RHEA:13185]
  Cofactors: dipyrromethane
  Evidence for the pathway: by sequence model

Pathway: protoporphyrin-IX biosynthesis (porphyrin-containing compound metabolism) in Saccharolobus islandicus (strain M.16.4 / Kamchatka #3) (Sulfolobus islandicus).
